SNORD89: innate immunity interactions
Curated in InnateDB. Organism: Homo sapiens.

SNORD89 interacts with POLR2F (transcriptional regulation; SNORD89 dna). chromatin immunoprecipitation assay, lymphocyte, Burkitt lymphoma cell line, PMID 23994473